Ola1: innate immunity interactions
Curated in InnateDB. Organism: Mus musculus.

Eed physically associates with Ola1 (physical association). coimmunoprecipitation, stem cell, embryo, PMID 24457600